Trimetazidine Attenuates Heart Failure by Improving Myocardial Metabolism via AMPK
Trimetazidine Attenuates Heart Failure by Improving Myocardial Metabolism via AMPK. Hongyang Shu, et al. Front Pharmacol. 2021;12:707399. PMC8479198, F7

Trimetazidine activates insulin signaling pathway evident by enhanced expression of insulin receptor and activated Akt via AMPK, thus elevating the glucose uptake rate and improving the mitochondrial function against pressure overload induced heart failure.

Candidate Homo sapiens genes, from OCR of the figure and alias matching: AKT1, AKT2, AKT3, SLC2A4, PRKAA1, PRKAA2, PRKAB1, PRKAB2, PRKAG1, PRKAG2, PRKAG3, ADA2
